ELAV-like protein 4 (gene ELAVL4, UniProt P26378, HMDBP12704); also called Hu-antigen D, Paraneoplastic encephalomyelitis antigen HuD, HuD

Organism: Homo sapiens
Specific function: RNA-binding protein that is involved in the post-transcriptional regulation of mRNAs (PubMed:7898713, PubMed:10710437, PubMed:12034726, PubMed:12468554, PubMed:17035636, PubMed:17234598). Plays a role in the regulation of mRNA stability, alternative splicing and translation (PubMed:7898713, PubMed:10710437, PubMed:12034726, PubMed:12468554, PubMed:17035636, PubMed:17234598). Binds to AU-rich element (ARE) sequences in the 3' untranslated region (UTR) of target mRNAs, including GAP43, VEGF, FOS, CDKN1A and ACHE mRNA (PubMed:7898713, PubMed:10710437, PubMed:12034726, PubMed:12468554). Many of the target mRNAs are coding for RNA-binding proteins, transcription factors and proteins involved in RNA processing and/or neuronal development and function (By similarity). By binding to the mRNA 3'UTR, decreases mRNA deadenylation and thereby contributes to the stabilization of mRNA molecules and their protection from decay (PubMed:12034726). Also binds to the polyadenylated (poly(A)) tail in the 3'UTR of mRNA, thereby increasing its affinity for mRNA binding (PubMed:12034726). Mainly plays a role in neuron-specific RNA processing by stabilization of mRNAs such as GAP43, ACHE and mRNAs of other neuronal proteins, thereby contributing to the differentiation of neural progenitor cells, nervous system development, learning and memory mechanisms (PubMed:12034726, PubMed:12468554, PubMed:17234598, PubMed:18218628). Involved in the negative regulation of the proliferative activity of neuronal stem cells and in the positive regulation of neuronal differentiation of neural progenitor cells (By similarity). Promotes neuronal differentiation of neural stem/progenitor cells in the adult subventricular zone of the hippocampus by binding to and stabilizing SATB1 mRNA (By similarity). Binds and stabilizes MSI1 mRNA in neural stem cells (By similarity). Exhibits increased binding to ACHE mRNA during neuronal differentiation, thereby stabilizing ACHE mRNA and enhancing its expression (PubMed:12468554, PubMed:17234598). Protects CDKN1A mRNA from decay by binding to its 3'-UTR (By similarity). May bind to APP and BACE1 mRNAS and the BACE1AS lncRNA and enhance their stabilization (PubMed:24857657). Plays a role in neurite outgrowth and in the establishment and maturation of dendritic arbors, thereby contributing to neocortical and hippocampal circuitry function (By similarity). Stabilizes GAP43 mRNA and protects it from decay during postembryonic development in the brain (PubMed:12034726). By promoting the stabilization of GAP43 mRNA, plays a role in NGF-mediated neurite outgrowth (By similarity). Binds to BDNF long 3'UTR mRNA, thereby leading to its stabilization and increased dendritic translation after activation of PKC (By similarity). By increasing translation of BDNF after nerve injury, may contribute to nerve regeneration (By similarity). Acts as a stabilizing factor by binding to the 3'UTR of NOVA1 mRNA, thereby increasing its translation and enhancing its functional activity in neuron-specific splicing (PubMed:18218628). Stimulates translation of mRNA in a poly(A)- and cap-dependent manner, possibly by associating with the EIF4F cap-binding complex (By similarity). May also negatively regulate translation by binding to the 5'UTR of Ins2 mRNA, thereby repressing its translation (By similarity). Upon glucose stimulation, Ins2 mRNA is released from ELAVL4 and translational inhibition is abolished (By similarity). Also plays a role in the regulation of alternative splicing (PubMed:17035636). May regulate alternative splicing of CALCA pre-mRNA into Calcitonin and Calcitonin gene-related peptide 1 (CGRP) by competing with splicing regulator TIAR for binding to U-rich intronic sequences of CALCA pre-mRNA (PubMed:17035636).
Domains: RRM_1 (PF00076)

Associated metabolites:
Calcitonin gene-related peptide; Calcitonin

Gene Ontology:
Biological process: RNA processing; RNA splicing; positive regulation of 3'-UTR-mediated mRNA stabilization; 3'-UTR-mediated mRNA stabilization; mRNA processing
Cellular component: ribonucleoprotein complex; cytoplasm; axon; dendrite; growth cone; perikaryon
Molecular function: pre-mRNA intronic pyrimidine-rich binding; poly(A) RNA binding; mRNA 3'-UTR AU-rich region binding; mRNA 3'-UTR binding

References:
PMID 14702039, PMID 15489334, PMID 16710414, PMID 17035636, PMID 18218628, PMID 21389246, PMID 22387028, PMID 24857657, PMID 1655278, PMID 12209604, PMID 7898713, PMID 10710437, PMID 12034726, PMID 16508003, PMID 17234598, PMID 21088113, PMID 29061699, PMID 11175903